PPARGC1B (peroxisome proliferator-activated receptor gamma, coactivator 1 beta)
Signalling relations curated in SPIKE. Organism: Homo sapiens.

Interacts with: HNF4A [PMID 11733490]